L-valine biosynthesis in Prochlorococcus marinus (strain MIT 9215)

Class: Amino-acid biosynthesis

Sub-pathway: L-valine from pyruvate
Step 2 of 4: Ketol-acid reductoisomerase (NADP(+)), gene ilvC (P9215_15441), UniProt A8G6C6, EC 1.1.1.86
  (2R)-2,3-dihydroxy-3-methylbutanoate + NADP(+) = (2S)-2-acetolactate + NADPH + H(+) [RHEA:22068]
  (2R,3R)-2,3-dihydroxy-3-methylpentanoate + NADP(+) = (S)-2-ethyl-2-hydroxy-3-oxobutanoate + NADPH + H(+) [RHEA:13493]
  Cofactors: Mg(2+)
  Evidence for the pathway: by sequence model
Step 3 of 4: Dihydroxy-acid dehydratase, gene ilvD (P9215_08681), UniProt A8G4F2, EC 4.2.1.9
  (2R)-2,3-dihydroxy-3-methylbutanoate => 3-methyl-2-oxobutanoate + H2O [RHEA:24809]
  (2R,3R)-2,3-dihydroxy-3-methylpentanoate => (S)-3-methyl-2-oxopentanoate + H2O [RHEA:27694]
  Cofactors: [2Fe-2S] cluster, Mg(2+)
  Function: Functions in the biosynthesis of branched-chain amino acids. Catalyzes the dehydration of (2R,3R)-2,3-dihydroxy-3-methylpentanoate (2,3-dihydroxy-3-methylvalerate) into 2-oxo-3-methylpentanoate (2-oxo-3-methylvalerate) and of (2R)-2,3-dihydroxy-3-methylbutanoate (2,3-dihydroxyisovalerate) into 2-oxo-3-methylbutanoate (2-oxoisovalerate), the penultimate precursor to L-isoleucine and L-valine, respectively.
  Evidence for the pathway: by sequence model
